Punicalagin + 2 H2O <=> Punicalin + Hexahydroxydiphenic acid
KEGG reaction R13524

## Equation
Punicalagin + 2 H2O <=> Punicalin + Hexahydroxydiphenic acid

## Compounds
* H2O (C00001, H2O)
* Punicalagin (C22601, C48H28O30)
* Punicalin (C23061, C34H22O22)
* Hexahydroxydiphenic acid (C23062, C14H10O10)

## Enzymes
* ellagitannin acyl hydrolase (EC 3.1.1.124)

## Comment
* the first step of two-step reaction (see R13523, R13524+R13525)
